NAD+ + (S)-Malic acid = NADH + Pyruvic acid + CO2 ( Glycolysis and Gluconeogenesis )

Organism: Homo sapiens
Source: INOH (Pathway Commons 12) MI0025742

Steps:

Reaction 1: Oxidation/reduction
NAD+ + (S)-Malic acid <=> CO2 + NADH + Pyruvic acid
Takes place in: cell
Catalyst: ME2

Participating genes (1): ME2